Reactions with no subsystem in Saccharomyces cerevisiae S288C (part 7 of 15)
Subsystem of Dikicioglu2018 - Genome-scale metabolic model of Saccharomyces cerevisiae including comprehensive iron metabolism network (BioModels MODEL1709260000), a genome-scale metabolic model of Saccharomyces cerevisiae S288C. It holds 1799 reactions and 382 genes.

758. PE methyltransferase (1-18:0, 2-18:1), ER membrane (r_2494)
   phosphatidylethanolamine (1-18:0, 2-18:1) + S-adenosyl-L-methionine -> H+ + S-adenosyl-L-homocysteine + phosphatidyl-N-methylethanolamine (1-18:0, 2-18:1)  (endoplasmic reticulum membrane)
   Genes: CHO2 [YGR157W] or OPI3 [YJR073C]
   Evidence: PMID 22345606

759. phosphatidyl-N-methylethanolamine methyltransferase (1-18:0, 2-18:1), ER membrane (r_2502)
   phosphatidyl-N-methylethanolamine (1-18:0, 2-18:1) + S-adenosyl-L-methionine -> H+ + S-adenosyl-L-homocysteine + phosphatidyl-N,N-dimethylethanolamine (1-18:0, 2-18:1)  (endoplasmic reticulum membrane)
   Genes: OPI3 [YJR073C]
   Evidence: PMID 22345606

760. phosphatidyl-N,N-dimethylethanolamine methyltransferase (1-18:0, 2-18:1), ER membrane (r_2510)
   phosphatidyl-N,N-dimethylethanolamine (1-18:0, 2-18:1) + S-adenosyl-L-methionine -> H+ + S-adenosyl-L-homocysteine + phosphatidylcholine (1-18:0, 2-18:1)  (endoplasmic reticulum membrane)
   Genes: OPI3 [YJR073C]
   Evidence: PMID 22345606

761. PC phospholipase B (1-18:0, 2-18:1), ER membrane (r_3028)
   phosphatidylcholine (1-18:0, 2-18:1) + H2O -> 1-acylglycerophosphocholine (18:0) + oleate + H+  (endoplasmic reticulum membrane)
   Genes: NTE1 [YML059C]
   Evidence: PMID 22345606

762. isa phosphatidylcholine for PC (1-18:0, 2-18:1) (r_3994)
   phosphatidylcholine (1-18:0, 2-18:1) -> 0.733333 phosphatidylcholine  (endoplasmic reticulum membrane)

763. isa phosphatidylethanolamine for PE (1-18:0, 2-18:1) (r_4003)
   phosphatidylethanolamine (1-18:0, 2-18:1) -> 0.719298 phosphatidylethanolamine  (endoplasmic reticulum membrane)

764. cholinephosphotransferase (1-18:0, 2-18:1), ER membrane (r_2534)
   diglyceride (1-18:0, 2-18:1) + CDP-choline -> CMP + H+ + phosphatidylcholine (1-18:0, 2-18:1)  (endoplasmic reticulum membrane)
   Genes: EPT1 [YHR123W] or CPT1 [YNL130C]
   Evidence: PMID 22345606

765. diacylglycerol acyltransferase (1-18:0, 2-16:1, 3-18:1), ER membrane (r_2396)
   diglyceride (1-18:0, 2-16:1) + oleoyl-CoA -> coenzyme A + triglyceride (1-18:0, 2-16:1, 3-18:1)  (endoplasmic reticulum membrane)
   Genes: ARE1 [YCR048W] or ARE2 [YNR019W] or DGA1 [YOR245C]
   Evidence: PMID 22345606

766. isa phosphatidylcholine for PC (1-16:1, 2-18:1) (r_3993)
   phosphatidylcholine (1-16:1, 2-18:1) -> 0.7 phosphatidylcholine  (endoplasmic reticulum membrane)

767. isa phosphatidylethanolamine for PE (1-16:1, 2-18:1) (r_4002)
   phosphatidylethanolamine (1-16:1, 2-18:1) -> 0.684211 phosphatidylethanolamine  (endoplasmic reticulum membrane)

768. cholinephosphotransferase (1-16:1, 2-18:1), ER membrane (r_2533)
   diglyceride (1-16:1, 2-18:1) + CDP-choline -> CMP + H+ + phosphatidylcholine (1-16:1, 2-18:1)  (endoplasmic reticulum membrane)
   Genes: EPT1 [YHR123W] or CPT1 [YNL130C]
   Evidence: PMID 22345606

769. dihydroxyacetone phosphate acyltransferase (16:1), ER membrane (r_2313)
   palmitoleoyl-CoA + dihydroxyacetone phosphate -> acylglycerone phosphate (16:1) + coenzyme A  (endoplasmic reticulum membrane)
   Genes: SCT1 [YBL011W] or GPT2 [YKR067W]
   Evidence: PMID 22345606

770. acyl dhap reductase (16:1), ER membrane (r_2325)
   acylglycerone phosphate (16:1) + NADPH + H+ -> NADP(+) + 1-acyl-sn-glycerol 3-phosphate (16:1)  (endoplasmic reticulum membrane)
   Genes: AYR1 [YIL124W]
   Evidence: PMID 22345606

771. diacylglycerol acyltransferase (1-18:0, 2-16:1, 3-18:0), ER membrane (r_2388)
   diglyceride (1-18:0, 2-16:1) + stearoyl-CoA -> coenzyme A + triglyceride (1-18:0, 2-16:1, 3-18:0)  (endoplasmic reticulum membrane)
   Genes: ARE1 [YCR048W] or ARE2 [YNR019W] or DGA1 [YOR245C]
   Evidence: PMID 22345606

772. isa triglyceride for TAG (1-18:0, 2-16:1, 3-18:0) (r_4026)
   triglyceride (1-18:0, 2-16:1, 3-18:0) -> 0.679012 triglyceride  (endoplasmic reticulum membrane)

773. DAG kinase (1-18:0, 2-16:1), ER membrane (r_2514)
   CTP + diglyceride (1-18:0, 2-16:1) -> CDP + H+ + phosphatidate (1-18:0, 2-16:1)  (endoplasmic reticulum membrane)
   Genes: DGK1 [YOR311C]
   Evidence: PMID 22345606

774. CDP-diacylglycerol synthase (1-18:0, 2-16:1), ER membrane (r_2434)
   phosphatidate (1-18:0, 2-16:1) + CTP + H+ <-> diphosphate + CDP-diacylglycerol (1-18:0, 2-16:1)  (endoplasmic reticulum membrane)
   Genes: CDS1 [YBR029C]
   Evidence: PMID 22345606

775. PS synthase (1-18:0, 2-16:1), ER membrane (r_2448)
   CDP-diacylglycerol (1-18:0, 2-16:1) + L-serine -> CMP + H+ + phosphatidyl-L-serine (1-18:0, 2-16:1)  (endoplasmic reticulum membrane)
   Genes: CHO1 [YER026C]
   Evidence: PMID 22345606

776. isa phosphatidyl-L-serine for PS (1-18:0, 2-16:1) (r_3981)
   phosphatidyl-L-serine (1-18:0, 2-16:1) -> 0.689655 phosphatidyl-L-serine  (endoplasmic reticulum membrane)

777. PI synthase (1-18:0, 2-16:1), ER membrane (r_2456)
   CDP-diacylglycerol (1-18:0, 2-16:1) + myo-inositol -> CMP + H+ + 1-phosphatidyl-1D-myo-inositol (1-18:0, 2-16:1)  (endoplasmic reticulum membrane)
   Genes: PIS1 [YPR113W]
   Evidence: PMID 22345606

778. lysoPI acyltransferase (1-18:0, 2-16:1), ER membrane (r_2462)
   sn-2-acyl-1-lysophosphatidylinositol (16:1) + stearoyl-CoA <-> coenzyme A + 1-phosphatidyl-1D-myo-inositol (1-18:0, 2-16:1)  (endoplasmic reticulum membrane)
   Genes: CST26 [YBR042C]
   Evidence: PMID 22345606

779. ethanolaminephosphotransferase (1-18:0, 2-16:1), ER membrane (r_2522)
   diglyceride (1-18:0, 2-16:1) + CDP-ethanolamine -> CMP + H+ + phosphatidylethanolamine (1-18:0, 2-16:1)  (endoplasmic reticulum membrane)
   Genes: EPT1 [YHR123W]
   Evidence: PMID 22345606

780. PE methyltransferase (1-18:0, 2-16:1), ER membrane (r_2490)
   phosphatidylethanolamine (1-18:0, 2-16:1) + S-adenosyl-L-methionine -> H+ + S-adenosyl-L-homocysteine + phosphatidyl-N-methylethanolamine (1-18:0, 2-16:1)  (endoplasmic reticulum membrane)
   Genes: CHO2 [YGR157W] or OPI3 [YJR073C]
   Evidence: PMID 22345606

781. phosphatidyl-N-methylethanolamine methyltransferase (1-18:0, 2-16:1), ER membrane (r_2498)
   phosphatidyl-N-methylethanolamine (1-18:0, 2-16:1) + S-adenosyl-L-methionine -> H+ + S-adenosyl-L-homocysteine + phosphatidyl-N,N-dimethylethanolamine (1-18:0, 2-16:1)  (endoplasmic reticulum membrane)
   Genes: OPI3 [YJR073C]
   Evidence: PMID 22345606

782. phosphatidyl-N,N-dimethylethanolamine methyltransferase (1-18:0, 2-16:1), ER membrane (r_2506)
   phosphatidyl-N,N-dimethylethanolamine (1-18:0, 2-16:1) + S-adenosyl-L-methionine -> H+ + S-adenosyl-L-homocysteine + phosphatidylcholine (1-18:0, 2-16:1)  (endoplasmic reticulum membrane)
   Genes: OPI3 [YJR073C]
   Evidence: PMID 22345606

783. PC phospholipase B (1-18:0, 2-16:1), ER membrane (r_3024)
   phosphatidylcholine (1-18:0, 2-16:1) + H2O -> 1-acylglycerophosphocholine (18:0) + palmitoleate + H+  (endoplasmic reticulum membrane)
   Genes: NTE1 [YML059C]
   Evidence: PMID 22345606

784. isa phosphatidylcholine for PC (1-18:0, 2-16:1) (r_3990)
   phosphatidylcholine (1-18:0, 2-16:1) -> 0.7 phosphatidylcholine  (endoplasmic reticulum membrane)

785. isa phosphatidylethanolamine for PE (1-18:0, 2-16:1) (r_3999)
   phosphatidylethanolamine (1-18:0, 2-16:1) -> 0.684211 phosphatidylethanolamine  (endoplasmic reticulum membrane)

786. cholinephosphotransferase (1-18:0, 2-16:1), ER membrane (r_2530)
   diglyceride (1-18:0, 2-16:1) + CDP-choline -> CMP + H+ + phosphatidylcholine (1-18:0, 2-16:1)  (endoplasmic reticulum membrane)
   Genes: EPT1 [YHR123W] or CPT1 [YNL130C]
   Evidence: PMID 22345606

787. dihydroxyacetone phosphate acyltransferase (18:0), ER membrane (r_2314)
   stearoyl-CoA + dihydroxyacetone phosphate -> acylglycerone phosphate (18:0) + coenzyme A  (endoplasmic reticulum membrane)
   Genes: GPT2 [YKR067W]
   Evidence: PMID 22345606

788. acyl dhap reductase (18:0), ER membrane (r_2326)
   acylglycerone phosphate (18:0) + NADPH + H+ -> NADP(+) + 1-acyl-sn-glycerol 3-phosphate (18:0)  (endoplasmic reticulum membrane)
   Genes: AYR1 [YIL124W]
   Evidence: PMID 22345606

789. fatty-acid--CoA ligase (tetradecanoate), ER membrane (r_2195)
   ATP + coenzyme A + myristate <-> AMP + diphosphate + myristoyl-CoA  (endoplasmic reticulum membrane)
   Genes: FAA4 [YMR246W] or FAA1 [YOR317W]
   Evidence: PMID 22345606

790. fatty-acid--CoA ligase (dodecanoate), lipid particle (r_2200)
   ATP + coenzyme A + laurate <-> AMP + diphosphate + lauroyl-CoA  (lipid particle)
   Genes: FAA1 [YOR317W]
   Evidence: PMID 22345606

791. fatty-acid--CoA ligase (tetradecanoate), lipid particle (r_2201)
   ATP + coenzyme A + myristate <-> AMP + diphosphate + myristoyl-CoA  (lipid particle)
   Genes: FAA4 [YMR246W] or FAA1 [YOR317W]
   Evidence: PMID 22345606

792. fatty-acid--CoA ligase (arachidate), cell envelope (r_2209)
   ATP + coenzyme A + arachidate <-> AMP + diphosphate + icosanoyl-CoA  (cell envelope)
   Genes: FAA3 [YIL009W]
   Evidence: PMID 22345606

793. fatty-acid--CoA ligase (behenate), cell envelope (r_2210)
   ATP + coenzyme A + behenate <-> AMP + diphosphate + docosanoyl-CoA  (cell envelope)
   Genes: FAA3 [YIL009W]
   Evidence: PMID 22345606

794. fatty-acid--CoA ligase (lignoceric acid), cell envelope (r_2211)
   ATP + coenzyme A + lignoceric acid <-> AMP + diphosphate + tetracosanoyl-CoA  (cell envelope)
   Genes: FAA3 [YIL009W]
   Evidence: PMID 22345606

795. fatty-acid--CoA ligase (cerotic acid), cell envelope (r_2212)
   ATP + coenzyme A + cerotic acid <-> AMP + diphosphate + hexacosanoyl-CoA  (cell envelope)
   Genes: FAA3 [YIL009W]
   Evidence: PMID 22345606

796. fatty-acid--CoA ligase (behenate), lipid particle (r_2216)
   ATP + coenzyme A + behenate <-> AMP + diphosphate + docosanoyl-CoA  (lipid particle)
   Genes: FAT1 [YBR041W]
   Evidence: PMID 22345606

797. fatty-acid--CoA ligase (lignoceric acid), lipid particle (r_2217)
   ATP + coenzyme A + lignoceric acid <-> AMP + diphosphate + tetracosanoyl-CoA  (lipid particle)
   Genes: FAT1 [YBR041W]
   Evidence: PMID 22345606

798. fatty-acid--CoA ligase (cerotic acid), lipid particle (r_2218)
   ATP + coenzyme A + cerotic acid <-> AMP + diphosphate + hexacosanoyl-CoA  (lipid particle)
   Genes: FAT1 [YBR041W]
   Evidence: PMID 22345606

799. CDP-diacylglycerol synthase (1-16:0, 2-16:1), mitochondrial membrane (r_2440)
   phosphatidate (1-16:0, 2-16:1) + CTP + H+ <-> diphosphate + CDP-diacylglycerol (1-16:0, 2-16:1)  (mitochondrial membrane)
   Genes: CDS1 [YBR029C]
   Evidence: PMID 22345606

800. phosphatidylglycerolphosphate synthase (1-16:0, 2-16:1), mitochondrial membrane (r_2536)
   CDP-diacylglycerol (1-16:0, 2-16:1) + glycerol 3-phosphate -> CMP + H+ + 3-(3-sn-phosphatidyl)-sn-glycerol 1-phosphate (1-16:0, 2-16:1)  (mitochondrial membrane)
   Genes: PGS1 [YCL004W]
   Evidence: PMID 22345606

801. PGP phosphatase (1-16:0, 2-16:1), mitochondrial membrane (r_2542)
   3-(3-sn-phosphatidyl)-sn-glycerol 1-phosphate (1-16:0, 2-16:1) + H2O -> phosphatidylglycerol (1-16:0, 2-16:1) + phosphate  (mitochondrial membrane)
   Genes: GEP4 [YHR100C]
   Evidence: PMID 22345606

802. CL synthase (1-16:0, 2-16:1, 3-16:0, 4-16:1), mitochondrial membrane (r_2548)
   CDP-diacylglycerol (1-16:0, 2-16:1) + phosphatidylglycerol (1-16:0, 2-16:1) -> CMP + H+ + cardiolipin (1-16:0, 2-16:1, 3-16:0, 4-16:1)  (mitochondrial membrane)
   Genes: CRD1 [YDL142C]
   Evidence: PMID 22345606

803. CL (1-16:0, 2-16:1, 3-16:0, 4-16:1) phospholipase (1-position), mitochondrial membrane (r_2584)
   cardiolipin (1-16:0, 2-16:1, 3-16:0, 4-16:1) + H2O -> monolysocardiolipin (2-16:1, 3-16:0, 4-16:1) + palmitate + H+  (mitochondrial membrane)
   Genes: CLD1 [YGR110W]
   Evidence: PMID 22345606

804. MLCL (2-16:1, 3-16:0, 4-16:1):PC (1-16:0, 2-16:1) acyltransferase, mitochondrial membrane (r_2620)
   monolysocardiolipin (2-16:1, 3-16:0, 4-16:1) + phosphatidylcholine (1-16:0, 2-16:1) <-> cardiolipin (1-16:1, 2-16:1, 3-16:0, 4-16:1) + 1-acylglycerophosphocholine (16:0)  (mitochondrial membrane)
   Genes: TAZ1 [YPR140W]
   Evidence: PMID 22345606

805. CL (1-16:1, 2-16:1, 3-16:0, 4-16:1) phospholipase (3-position), mitochondrial membrane (r_2605)
   cardiolipin (1-16:1, 2-16:1, 3-16:0, 4-16:1) + H2O -> monolysocardiolipin (1-16:1, 2-16:1, 4-16:1) + palmitate + H+  (mitochondrial membrane)
   Genes: CLD1 [YGR110W]
   Evidence: PMID 22345606

806. MLCL (1-16:1, 2-16:1, 4-16:1):PC (1-16:0, 2-16:1) acyltransferase, mitochondrial membrane (r_2732)
   monolysocardiolipin (1-16:1, 2-16:1, 4-16:1) + phosphatidylcholine (1-16:0, 2-16:1) <-> cardiolipin (1-16:1, 2-16:1, 3-16:1, 4-16:1) + 1-acylglycerophosphocholine (16:0)  (mitochondrial membrane)
   Genes: TAZ1 [YPR140W]
   Evidence: PMID 22345606

807. MLCL (2-16:1, 3-16:1, 4-16:1):PC (1-16:0, 2-16:1) acyltransferase, mitochondrial membrane (r_2628)
   monolysocardiolipin (2-16:1, 3-16:1, 4-16:1) + phosphatidylcholine (1-16:0, 2-16:1) <-> cardiolipin (1-16:1, 2-16:1, 3-16:1, 4-16:1) + 1-acylglycerophosphocholine (16:0)  (mitochondrial membrane)
   Genes: TAZ1 [YPR140W]
   Evidence: PMID 22345606

808. MLCL (2-16:1, 3-16:1, 4-16:1):PC (1-16:1, 2-16:1) acyltransferase, mitochondrial membrane (r_2629)
   monolysocardiolipin (2-16:1, 3-16:1, 4-16:1) + phosphatidylcholine (1-16:1, 2-16:1) <-> cardiolipin (1-16:1, 2-16:1, 3-16:1, 4-16:1) + 1-acylglycerophosphocholine (16:1)  (mitochondrial membrane)
   Genes: TAZ1 [YPR140W]
   Evidence: PMID 22345606

809. MLCL (2-16:1, 3-16:1, 4-16:1):PC (1-18:0, 2-16:1) acyltransferase, mitochondrial membrane (r_2630)
   monolysocardiolipin (2-16:1, 3-16:1, 4-16:1) + phosphatidylcholine (1-18:0, 2-16:1) <-> cardiolipin (1-16:1, 2-16:1, 3-16:1, 4-16:1) + 1-acylglycerophosphocholine (18:0)  (mitochondrial membrane)
   Genes: TAZ1 [YPR140W]
   Evidence: PMID 22345606

810. MLCL (2-16:1, 3-16:1, 4-16:1):PC (1-18:1, 2-16:1) acyltransferase, mitochondrial membrane (r_2631)
   monolysocardiolipin (2-16:1, 3-16:1, 4-16:1) + phosphatidylcholine (1-18:1, 2-16:1) <-> cardiolipin (1-16:1, 2-16:1, 3-16:1, 4-16:1) + 1-acylglycerophosphocholine (18:1)  (mitochondrial membrane)
   Genes: TAZ1 [YPR140W]
   Evidence: PMID 22345606

811. MLCL (1-16:1, 2-16:1, 4-16:1):PC (1-16:1, 2-16:1) acyltransferase, mitochondrial membrane (r_2733)
   monolysocardiolipin (1-16:1, 2-16:1, 4-16:1) + phosphatidylcholine (1-16:1, 2-16:1) <-> cardiolipin (1-16:1, 2-16:1, 3-16:1, 4-16:1) + 1-acylglycerophosphocholine (16:1)  (mitochondrial membrane)
   Genes: TAZ1 [YPR140W]
   Evidence: PMID 22345606

812. MLCL (1-16:1, 2-16:1, 4-16:1):PC (1-18:0, 2-16:1) acyltransferase, mitochondrial membrane (r_2734)
   monolysocardiolipin (1-16:1, 2-16:1, 4-16:1) + phosphatidylcholine (1-18:0, 2-16:1) <-> cardiolipin (1-16:1, 2-16:1, 3-16:1, 4-16:1) + 1-acylglycerophosphocholine (18:0)  (mitochondrial membrane)
   Genes: TAZ1 [YPR140W]
   Evidence: PMID 22345606

813. MLCL (1-16:1, 2-16:1, 4-16:1):PC (1-18:1, 2-16:1) acyltransferase, mitochondrial membrane (r_2735)
   monolysocardiolipin (1-16:1, 2-16:1, 4-16:1) + phosphatidylcholine (1-18:1, 2-16:1) <-> cardiolipin (1-16:1, 2-16:1, 3-16:1, 4-16:1) + 1-acylglycerophosphocholine (18:1)  (mitochondrial membrane)
   Genes: TAZ1 [YPR140W]
   Evidence: PMID 22345606

814. MLCL (2-16:1, 3-16:0, 4-16:1):PC (1-18:1, 2-16:1) acyltransferase, mitochondrial membrane (r_2623)
   monolysocardiolipin (2-16:1, 3-16:0, 4-16:1) + phosphatidylcholine (1-18:1, 2-16:1) <-> cardiolipin (1-16:1, 2-16:1, 3-16:0, 4-16:1) + 1-acylglycerophosphocholine (18:1)  (mitochondrial membrane)
   Genes: TAZ1 [YPR140W]
   Evidence: PMID 22345606

815. MLCL (2-16:1, 3-16:0, 4-16:1):PC (1-16:1, 2-16:1) acyltransferase, mitochondrial membrane (r_2621)
   monolysocardiolipin (2-16:1, 3-16:0, 4-16:1) + phosphatidylcholine (1-16:1, 2-16:1) <-> cardiolipin (1-16:1, 2-16:1, 3-16:0, 4-16:1) + 1-acylglycerophosphocholine (16:1)  (mitochondrial membrane)
   Genes: TAZ1 [YPR140W]
   Evidence: PMID 22345606

816. MLCL (2-16:1, 3-16:0, 4-16:1):PC (1-18:0, 2-16:1) acyltransferase, mitochondrial membrane (r_2622)
   monolysocardiolipin (2-16:1, 3-16:0, 4-16:1) + phosphatidylcholine (1-18:0, 2-16:1) <-> cardiolipin (1-16:1, 2-16:1, 3-16:0, 4-16:1) + 1-acylglycerophosphocholine (18:0)  (mitochondrial membrane)
   Genes: TAZ1 [YPR140W]
   Evidence: PMID 22345606

817. MLCL (2-16:1, 3-16:0, 4-16:1):PC (1-18:0, 2-18:1) acyltransferase, mitochondrial membrane (r_2626)
   monolysocardiolipin (2-16:1, 3-16:0, 4-16:1) + phosphatidylcholine (1-18:0, 2-18:1) <-> cardiolipin (1-18:1, 2-16:1, 3-16:0, 4-16:1) + 1-acylglycerophosphocholine (18:0)  (mitochondrial membrane)
   Genes: TAZ1 [YPR140W]
   Evidence: PMID 22345606

818. CL (1-18:1, 2-16:1, 3-16:0, 4-16:1) phospholipase (3-position), mitochondrial membrane (r_2611)
   cardiolipin (1-18:1, 2-16:1, 3-16:0, 4-16:1) + H2O -> monolysocardiolipin (1-18:1, 2-16:1, 4-16:1) + palmitate + H+  (mitochondrial membrane)
   Genes: CLD1 [YGR110W]
   Evidence: PMID 22345606

819. MLCL (1-18:1, 2-16:1, 4-16:1):PC (1-16:0, 2-16:1) acyltransferase, mitochondrial membrane (r_2764)
   monolysocardiolipin (1-18:1, 2-16:1, 4-16:1) + phosphatidylcholine (1-16:0, 2-16:1) <-> cardiolipin (1-18:1, 2-16:1, 3-16:1, 4-16:1) + 1-acylglycerophosphocholine (16:0)  (mitochondrial membrane)
   Genes: TAZ1 [YPR140W]
   Evidence: PMID 22345606

820. MLCL (2-16:1, 3-16:1, 4-16:1):PC (1-16:0, 2-18:1) acyltransferase, mitochondrial membrane (r_2632)
   monolysocardiolipin (2-16:1, 3-16:1, 4-16:1) + phosphatidylcholine (1-16:0, 2-18:1) <-> cardiolipin (1-18:1, 2-16:1, 3-16:1, 4-16:1) + 1-acylglycerophosphocholine (16:0)  (mitochondrial membrane)
   Genes: TAZ1 [YPR140W]
   Evidence: PMID 22345606

821. MLCL (2-16:1, 3-16:1, 4-16:1):PC (1-16:1, 2-18:1) acyltransferase, mitochondrial membrane (r_2633)
   monolysocardiolipin (2-16:1, 3-16:1, 4-16:1) + phosphatidylcholine (1-16:1, 2-18:1) <-> cardiolipin (1-18:1, 2-16:1, 3-16:1, 4-16:1) + 1-acylglycerophosphocholine (16:1)  (mitochondrial membrane)
   Genes: TAZ1 [YPR140W]
   Evidence: PMID 22345606

822. MLCL (2-16:1, 3-16:1, 4-16:1):PC (1-18:0, 2-18:1) acyltransferase, mitochondrial membrane (r_2634)
   monolysocardiolipin (2-16:1, 3-16:1, 4-16:1) + phosphatidylcholine (1-18:0, 2-18:1) <-> cardiolipin (1-18:1, 2-16:1, 3-16:1, 4-16:1) + 1-acylglycerophosphocholine (18:0)  (mitochondrial membrane)
   Genes: TAZ1 [YPR140W]
   Evidence: PMID 22345606

823. MLCL (2-16:1, 3-16:1, 4-16:1):PC (1-18:1, 2-18:1) acyltransferase, mitochondrial membrane (r_2635)
   monolysocardiolipin (2-16:1, 3-16:1, 4-16:1) + phosphatidylcholine (1-18:1, 2-18:1) <-> cardiolipin (1-18:1, 2-16:1, 3-16:1, 4-16:1) + 1-acylglycerophosphocholine (18:1)  (mitochondrial membrane)
   Genes: TAZ1 [YPR140W]
   Evidence: PMID 22345606

824. MLCL (1-18:1, 2-16:1, 4-16:1):PC (1-16:1, 2-16:1) acyltransferase, mitochondrial membrane (r_2765)
   monolysocardiolipin (1-18:1, 2-16:1, 4-16:1) + phosphatidylcholine (1-16:1, 2-16:1) <-> cardiolipin (1-18:1, 2-16:1, 3-16:1, 4-16:1) + 1-acylglycerophosphocholine (16:1)  (mitochondrial membrane)
   Genes: TAZ1 [YPR140W]
   Evidence: PMID 22345606

825. MLCL (1-18:1, 2-16:1, 4-16:1):PC (1-18:0, 2-16:1) acyltransferase, mitochondrial membrane (r_2766)
   monolysocardiolipin (1-18:1, 2-16:1, 4-16:1) + phosphatidylcholine (1-18:0, 2-16:1) <-> cardiolipin (1-18:1, 2-16:1, 3-16:1, 4-16:1) + 1-acylglycerophosphocholine (18:0)  (mitochondrial membrane)
   Genes: TAZ1 [YPR140W]
   Evidence: PMID 22345606

826. MLCL (1-18:1, 2-16:1, 4-16:1):PC (1-18:1, 2-16:1) acyltransferase, mitochondrial membrane (r_2767)
   monolysocardiolipin (1-18:1, 2-16:1, 4-16:1) + phosphatidylcholine (1-18:1, 2-16:1) <-> cardiolipin (1-18:1, 2-16:1, 3-16:1, 4-16:1) + 1-acylglycerophosphocholine (18:1)  (mitochondrial membrane)
   Genes: TAZ1 [YPR140W]
   Evidence: PMID 22345606

827. MLCL (2-16:1, 3-16:0, 4-16:1):PC (1-18:1, 2-18:1) acyltransferase, mitochondrial membrane (r_2627)
   monolysocardiolipin (2-16:1, 3-16:0, 4-16:1) + phosphatidylcholine (1-18:1, 2-18:1) <-> cardiolipin (1-18:1, 2-16:1, 3-16:0, 4-16:1) + 1-acylglycerophosphocholine (18:1)  (mitochondrial membrane)
   Genes: TAZ1 [YPR140W]
   Evidence: PMID 22345606

828. MLCL (2-16:1, 3-16:0, 4-16:1):PC (1-16:0, 2-18:1) acyltransferase, mitochondrial membrane (r_2624)
   monolysocardiolipin (2-16:1, 3-16:0, 4-16:1) + phosphatidylcholine (1-16:0, 2-18:1) <-> cardiolipin (1-18:1, 2-16:1, 3-16:0, 4-16:1) + 1-acylglycerophosphocholine (16:0)  (mitochondrial membrane)
   Genes: TAZ1 [YPR140W]
   Evidence: PMID 22345606

829. MLCL (2-16:1, 3-16:0, 4-16:1):PC (1-16:1, 2-18:1) acyltransferase, mitochondrial membrane (r_2625)
   monolysocardiolipin (2-16:1, 3-16:0, 4-16:1) + phosphatidylcholine (1-16:1, 2-18:1) <-> cardiolipin (1-18:1, 2-16:1, 3-16:0, 4-16:1) + 1-acylglycerophosphocholine (16:1)  (mitochondrial membrane)
   Genes: TAZ1 [YPR140W]
   Evidence: PMID 22345606

830. MLCL (2-16:1, 3-18:0, 4-16:1):PC (1-16:1, 2-16:1) acyltransferase, mitochondrial membrane (r_2637)
   monolysocardiolipin (2-16:1, 3-18:0, 4-16:1) + phosphatidylcholine (1-16:1, 2-16:1) <-> cardiolipin (1-16:1, 2-16:1, 3-18:0, 4-16:1) + 1-acylglycerophosphocholine (16:1)  (mitochondrial membrane)
   Genes: TAZ1 [YPR140W]
   Evidence: PMID 22345606

831. CL (1-16:1, 2-16:1, 3-18:0, 4-16:1) phospholipase (3-position), mitochondrial membrane (r_2606)
   cardiolipin (1-16:1, 2-16:1, 3-18:0, 4-16:1) + H2O -> monolysocardiolipin (1-16:1, 2-16:1, 4-16:1) + stearate + H+  (mitochondrial membrane)
   Genes: CLD1 [YGR110W]
   Evidence: PMID 22345606

832. MLCL (1-16:1, 2-16:1, 4-16:1):PC (1-16:0, 2-18:1) acyltransferase, mitochondrial membrane (r_2736)
   monolysocardiolipin (1-16:1, 2-16:1, 4-16:1) + phosphatidylcholine (1-16:0, 2-18:1) <-> cardiolipin (1-16:1, 2-16:1, 3-18:1, 4-16:1) + 1-acylglycerophosphocholine (16:0)  (mitochondrial membrane)
   Genes: TAZ1 [YPR140W]
   Evidence: PMID 22345606

833. MLCL (2-16:1, 3-18:1, 4-16:1):PC (1-16:0, 2-16:1) acyltransferase, mitochondrial membrane (r_2644)
   monolysocardiolipin (2-16:1, 3-18:1, 4-16:1) + phosphatidylcholine (1-16:0, 2-16:1) <-> cardiolipin (1-16:1, 2-16:1, 3-18:1, 4-16:1) + 1-acylglycerophosphocholine (16:0)  (mitochondrial membrane)
   Genes: TAZ1 [YPR140W]
   Evidence: PMID 22345606

834. MLCL (2-16:1, 3-18:1, 4-16:1):PC (1-16:1, 2-16:1) acyltransferase, mitochondrial membrane (r_2645)
   monolysocardiolipin (2-16:1, 3-18:1, 4-16:1) + phosphatidylcholine (1-16:1, 2-16:1) <-> cardiolipin (1-16:1, 2-16:1, 3-18:1, 4-16:1) + 1-acylglycerophosphocholine (16:1)  (mitochondrial membrane)
   Genes: TAZ1 [YPR140W]
   Evidence: PMID 22345606

835. MLCL (2-16:1, 3-18:1, 4-16:1):PC (1-18:0, 2-16:1) acyltransferase, mitochondrial membrane (r_2646)
   monolysocardiolipin (2-16:1, 3-18:1, 4-16:1) + phosphatidylcholine (1-18:0, 2-16:1) <-> cardiolipin (1-16:1, 2-16:1, 3-18:1, 4-16:1) + 1-acylglycerophosphocholine (18:0)  (mitochondrial membrane)
   Genes: TAZ1 [YPR140W]
   Evidence: PMID 22345606

836. MLCL (2-16:1, 3-18:1, 4-16:1):PC (1-18:1, 2-16:1) acyltransferase, mitochondrial membrane (r_2647)
   monolysocardiolipin (2-16:1, 3-18:1, 4-16:1) + phosphatidylcholine (1-18:1, 2-16:1) <-> cardiolipin (1-16:1, 2-16:1, 3-18:1, 4-16:1) + 1-acylglycerophosphocholine (18:1)  (mitochondrial membrane)
   Genes: TAZ1 [YPR140W]
   Evidence: PMID 22345606

837. MLCL (1-16:1, 2-16:1, 4-16:1):PC (1-16:1, 2-18:1) acyltransferase, mitochondrial membrane (r_2737)
   monolysocardiolipin (1-16:1, 2-16:1, 4-16:1) + phosphatidylcholine (1-16:1, 2-18:1) <-> cardiolipin (1-16:1, 2-16:1, 3-18:1, 4-16:1) + 1-acylglycerophosphocholine (16:1)  (mitochondrial membrane)
   Genes: TAZ1 [YPR140W]
   Evidence: PMID 22345606

838. MLCL (1-16:1, 2-16:1, 4-16:1):PC (1-18:0, 2-18:1) acyltransferase, mitochondrial membrane (r_2738)
   monolysocardiolipin (1-16:1, 2-16:1, 4-16:1) + phosphatidylcholine (1-18:0, 2-18:1) <-> cardiolipin (1-16:1, 2-16:1, 3-18:1, 4-16:1) + 1-acylglycerophosphocholine (18:0)  (mitochondrial membrane)
   Genes: TAZ1 [YPR140W]
   Evidence: PMID 22345606

839. MLCL (1-16:1, 2-16:1, 4-16:1):PC (1-18:1, 2-18:1) acyltransferase, mitochondrial membrane (r_2739)
   monolysocardiolipin (1-16:1, 2-16:1, 4-16:1) + phosphatidylcholine (1-18:1, 2-18:1) <-> cardiolipin (1-16:1, 2-16:1, 3-18:1, 4-16:1) + 1-acylglycerophosphocholine (18:1)  (mitochondrial membrane)
   Genes: TAZ1 [YPR140W]
   Evidence: PMID 22345606

840. MLCL (2-16:1, 3-18:0, 4-16:1):PC (1-18:1, 2-16:1) acyltransferase, mitochondrial membrane (r_2639)
   monolysocardiolipin (2-16:1, 3-18:0, 4-16:1) + phosphatidylcholine (1-18:1, 2-16:1) <-> cardiolipin (1-16:1, 2-16:1, 3-18:0, 4-16:1) + 1-acylglycerophosphocholine (18:1)  (mitochondrial membrane)
   Genes: TAZ1 [YPR140W]
   Evidence: PMID 22345606

841. MLCL (2-16:1, 3-18:0, 4-16:1):PC (1-16:0, 2-16:1) acyltransferase, mitochondrial membrane (r_2636)
   monolysocardiolipin (2-16:1, 3-18:0, 4-16:1) + phosphatidylcholine (1-16:0, 2-16:1) <-> cardiolipin (1-16:1, 2-16:1, 3-18:0, 4-16:1) + 1-acylglycerophosphocholine (16:0)  (mitochondrial membrane)
   Genes: TAZ1 [YPR140W]
   Evidence: PMID 22345606

842. MLCL (2-16:1, 3-18:0, 4-16:1):PC (1-18:0, 2-16:1) acyltransferase, mitochondrial membrane (r_2638)
   monolysocardiolipin (2-16:1, 3-18:0, 4-16:1) + phosphatidylcholine (1-18:0, 2-16:1) <-> cardiolipin (1-16:1, 2-16:1, 3-18:0, 4-16:1) + 1-acylglycerophosphocholine (18:0)  (mitochondrial membrane)
   Genes: TAZ1 [YPR140W]
   Evidence: PMID 22345606

843. MLCL (2-16:1, 3-18:0, 4-16:1):PC (1-18:0, 2-18:1) acyltransferase, mitochondrial membrane (r_2642)
   monolysocardiolipin (2-16:1, 3-18:0, 4-16:1) + phosphatidylcholine (1-18:0, 2-18:1) <-> cardiolipin (1-18:1, 2-16:1, 3-18:0, 4-16:1) + 1-acylglycerophosphocholine (18:0)  (mitochondrial membrane)
   Genes: TAZ1 [YPR140W]
   Evidence: PMID 22345606

844. CL (1-18:1, 2-16:1, 3-18:0, 4-16:1) phospholipase (3-position), mitochondrial membrane (r_2612)
   cardiolipin (1-18:1, 2-16:1, 3-18:0, 4-16:1) + H2O -> monolysocardiolipin (1-18:1, 2-16:1, 4-16:1) + stearate + H+  (mitochondrial membrane)
   Genes: CLD1 [YGR110W]
   Evidence: PMID 22345606

845. MLCL (1-18:1, 2-16:1, 4-16:1):PC (1-16:0, 2-18:1) acyltransferase, mitochondrial membrane (r_2768)
   monolysocardiolipin (1-18:1, 2-16:1, 4-16:1) + phosphatidylcholine (1-16:0, 2-18:1) <-> cardiolipin (1-18:1, 2-16:1, 3-18:1, 4-16:1) + 1-acylglycerophosphocholine (16:0)  (mitochondrial membrane)
   Genes: TAZ1 [YPR140W]
   Evidence: PMID 22345606

846. MLCL (2-16:1, 3-18:1, 4-16:1):PC (1-16:0, 2-18:1) acyltransferase, mitochondrial membrane (r_2648)
   monolysocardiolipin (2-16:1, 3-18:1, 4-16:1) + phosphatidylcholine (1-16:0, 2-18:1) <-> cardiolipin (1-18:1, 2-16:1, 3-18:1, 4-16:1) + 1-acylglycerophosphocholine (16:0)  (mitochondrial membrane)
   Genes: TAZ1 [YPR140W]
   Evidence: PMID 22345606

847. MLCL (2-16:1, 3-18:1, 4-16:1):PC (1-16:1, 2-18:1) acyltransferase, mitochondrial membrane (r_2649)
   monolysocardiolipin (2-16:1, 3-18:1, 4-16:1) + phosphatidylcholine (1-16:1, 2-18:1) <-> cardiolipin (1-18:1, 2-16:1, 3-18:1, 4-16:1) + 1-acylglycerophosphocholine (16:1)  (mitochondrial membrane)
   Genes: TAZ1 [YPR140W]
   Evidence: PMID 22345606

848. MLCL (2-16:1, 3-18:1, 4-16:1):PC (1-18:0, 2-18:1) acyltransferase, mitochondrial membrane (r_2650)
   monolysocardiolipin (2-16:1, 3-18:1, 4-16:1) + phosphatidylcholine (1-18:0, 2-18:1) <-> cardiolipin (1-18:1, 2-16:1, 3-18:1, 4-16:1) + 1-acylglycerophosphocholine (18:0)  (mitochondrial membrane)
   Genes: TAZ1 [YPR140W]
   Evidence: PMID 22345606

849. MLCL (2-16:1, 3-18:1, 4-16:1):PC (1-18:1, 2-18:1) acyltransferase, mitochondrial membrane (r_2651)
   monolysocardiolipin (2-16:1, 3-18:1, 4-16:1) + phosphatidylcholine (1-18:1, 2-18:1) <-> cardiolipin (1-18:1, 2-16:1, 3-18:1, 4-16:1) + 1-acylglycerophosphocholine (18:1)  (mitochondrial membrane)
   Genes: TAZ1 [YPR140W]
   Evidence: PMID 22345606

850. MLCL (1-18:1, 2-16:1, 4-16:1):PC (1-16:1, 2-18:1) acyltransferase, mitochondrial membrane (r_2769)
   monolysocardiolipin (1-18:1, 2-16:1, 4-16:1) + phosphatidylcholine (1-16:1, 2-18:1) <-> cardiolipin (1-18:1, 2-16:1, 3-18:1, 4-16:1) + 1-acylglycerophosphocholine (16:1)  (mitochondrial membrane)
   Genes: TAZ1 [YPR140W]
   Evidence: PMID 22345606

851. MLCL (1-18:1, 2-16:1, 4-16:1):PC (1-18:0, 2-18:1) acyltransferase, mitochondrial membrane (r_2770)
   monolysocardiolipin (1-18:1, 2-16:1, 4-16:1) + phosphatidylcholine (1-18:0, 2-18:1) <-> cardiolipin (1-18:1, 2-16:1, 3-18:1, 4-16:1) + 1-acylglycerophosphocholine (18:0)  (mitochondrial membrane)
   Genes: TAZ1 [YPR140W]
   Evidence: PMID 22345606

852. MLCL (1-18:1, 2-16:1, 4-16:1):PC (1-18:1, 2-18:1) acyltransferase, mitochondrial membrane (r_2771)
   monolysocardiolipin (1-18:1, 2-16:1, 4-16:1) + phosphatidylcholine (1-18:1, 2-18:1) <-> cardiolipin (1-18:1, 2-16:1, 3-18:1, 4-16:1) + 1-acylglycerophosphocholine (18:1)  (mitochondrial membrane)
   Genes: TAZ1 [YPR140W]
   Evidence: PMID 22345606

853. MLCL (2-16:1, 3-18:0, 4-16:1):PC (1-18:1, 2-18:1) acyltransferase, mitochondrial membrane (r_2643)
   monolysocardiolipin (2-16:1, 3-18:0, 4-16:1) + phosphatidylcholine (1-18:1, 2-18:1) <-> cardiolipin (1-18:1, 2-16:1, 3-18:0, 4-16:1) + 1-acylglycerophosphocholine (18:1)  (mitochondrial membrane)
   Genes: TAZ1 [YPR140W]
   Evidence: PMID 22345606

854. MLCL (2-16:1, 3-18:0, 4-16:1):PC (1-16:0, 2-18:1) acyltransferase, mitochondrial membrane (r_2640)
   monolysocardiolipin (2-16:1, 3-18:0, 4-16:1) + phosphatidylcholine (1-16:0, 2-18:1) <-> cardiolipin (1-18:1, 2-16:1, 3-18:0, 4-16:1) + 1-acylglycerophosphocholine (16:0)  (mitochondrial membrane)
   Genes: TAZ1 [YPR140W]
   Evidence: PMID 22345606

855. MLCL (2-16:1, 3-18:0, 4-16:1):PC (1-16:1, 2-18:1) acyltransferase, mitochondrial membrane (r_2641)
   monolysocardiolipin (2-16:1, 3-18:0, 4-16:1) + phosphatidylcholine (1-16:1, 2-18:1) <-> cardiolipin (1-18:1, 2-16:1, 3-18:0, 4-16:1) + 1-acylglycerophosphocholine (16:1)  (mitochondrial membrane)
   Genes: TAZ1 [YPR140W]
   Evidence: PMID 22345606